Pathway figure: Schematic of known pathways regulated by AR in various breast cancer subtypes
Paper: Androgen Receptor in Breast Cancer: From Bench to Bedside. Mengyao Chen, et al. Front Endocrinol (Lausanne). 2020;11:573. PMC7492540, F1
Automatic matches of the figure's words to Homo sapiens gene names (unchecked): WNT7B, CTNNB1, FOXA1, MYC, AR, SOX4, PTEN, ARNILA

Caption: A schematic of known pathways regulated by AR in various breast cancer subtypes. (A) In ER-positive BC, it has been found that AR influenced the ER pathway by competition with ER for attaching to the modulatory regions of ER genes; meanwhile, the AR/ER expression ratio makes a critical difference in the regulation of BC cell proliferation. (B) In HER2-positive BC, the Wnt/β-catenin signaling pathway is up-regulated by the AR. AR/β-catenin complex, together with FOXA1, induces HER3 gene transcription. Next, HER3 and HER2 create a heterodimer, thereby stimulating the PI3K/AKT pathway and MYC gene expression. Additionally, ERK, AR, and HER2 take part in a positive feedback cycle. (C) In TNBC, the up-regulation of PTEN through AR or ERβ represses PI3K action, which in turn reduces AR activity. Suppression of GPER by AR can also modulate cell behavior positively, while suppression of ARNILA results in negative modulation.
